Organism: Influenza A virus (A/equine/Cornell/16/74(H7N7))
EC: 3.2.1.18
Specific function: Catalyzes the removal of terminal sialic acid residues from viral and cellular glycoconjugates. Cleaves off the terminal sialic acids on the glycosylated HA during virus budding to facilitate virus release. Additionally helps virus spread through the circulation by further removing sialic acids from the cell surface. These cleavages prevent self-aggregation and ensure the efficient spread of the progeny virus from cell to cell. Otherwise, infection would be limited to one round of replication. Described as a receptor-destroying enzyme because it cleaves a terminal sialic acid from the cellular receptors. May facilitate viral invasion of the upper airways by cleaving the sialic acid moieties on the mucin of the airway epithelial cells. Likely to plays a role in the budding process through its association with lipid rafts during intracellular transport. May additionally display a raft-association independent effect on budding. Plays a role in the determination of host range restriction on replication and virulence. Sialidase activity in late endosome/lysosome traffic seems to enhance virus replication.
Domains: Neur (PF00064)

Gene Ontology:
Biological process: carbohydrate metabolic process; viral budding from plasma membrane
Cellular component: integral to membrane; host cell plasma membrane; virion membrane
Molecular function: metal ion binding; exo-alpha-(2->3)-sialidase activity; exo-alpha-(2->6)-sialidase activity; exo-alpha-(2->8)-sialidase activity

References:
PMID 16192481, PMID 15567494, PMID 15744059, PMID 3788060

Protein: Neuraminidase (gene NA, UniProt P08327, HMDBP14422)